Isopentenyl diphosphate biosynthesis via DXP pathway in Wolbachia pipientis subsp. Culex pipiens (strain wPip)

Class: Isoprenoid biosynthesis

Sub-pathway: isopentenyl diphosphate from 1-deoxy-D-xylulose 5-phosphate
Step 1 of 6: 1-deoxy-D-xylulose 5-phosphate reductoisomerase, gene dxr (WP0113), UniProt B3CN89, EC 1.1.1.267
  1-deoxy-D-xylulose 5-phosphate + NADPH + H(+) => 2-C-methyl-D-erythritol 4-phosphate + NADP(+) [RHEA:13717]
  Cofactors: Mg(2+), Mn(2+)
  Evidence for the pathway: by sequence model
Step 5 of 6: 4-hydroxy-3-methylbut-2-en-1-yl diphosphate synthase (flavodoxin), gene ispG (WP0196), UniProt B3CNN4, EC 1.17.7.3
  (2E)-4-hydroxy-3-methylbut-2-enyl diphosphate + oxidized [flavodoxin] + H2O + 2 H(+) = 2-C-methyl-D-erythritol 2,4-cyclic diphosphate + reduced [flavodoxin] [RHEA:43604]
  Cofactors: [4Fe-4S] cluster
  Evidence for the pathway: by sequence model
Step 6 of 6: 4-hydroxy-3-methylbut-2-enyl diphosphate reductase, gene ispH (WP0811), UniProt B3CM01, EC 1.17.7.4
  isopentenyl diphosphate + 2 oxidized [2Fe-2S]-[ferredoxin] + H2O = (2E)-4-hydroxy-3-methylbut-2-enyl diphosphate + 2 reduced [2Fe-2S]-[ferredoxin] + 2 H(+) [RHEA:24488]
  dimethylallyl diphosphate + 2 oxidized [2Fe-2S]-[ferredoxin] + H2O = (2E)-4-hydroxy-3-methylbut-2-enyl diphosphate + 2 reduced [2Fe-2S]-[ferredoxin] + 2 H(+) [RHEA:24825]
  Cofactors: [4Fe-4S] cluster
  Evidence for the pathway: by sequence model
